MNXR172859: oligo-alginate lyase

Reaction: (1,4-alpha-L-Guluronate)n-1 + L-guluronic acid = (1,4-alpha-L-Guluronate)n
Not balanced or not checked.
Compounds:
- (1,4-alpha-L-Guluronate)n-1 (MNXM1100200; sabiorkM:31120)
- L-guluronic acid (MNXM735755; chebi:28378), C6H10O7, charge 0, SMILES O=C[C@@H](O)[C@@H](O)[C@H](O)[C@@H](O)C(=O)O
- (1,4-alpha-L-Guluronate)n (MNXM1100201; sabiorkM:31121)
EC numbers: 4.2.2.26 (oligo-alginate lyase)

The same reaction in each source database:
- SABIO-RK 15081: (1,4-alpha-L-Guluronate)n = L-Guluronic acid + (1,4-alpha-L-Guluronate)n-1
